BCL6: pathway-derived functional interactions
Reactome functional interaction network. Organism: Homo sapiens.

BCL6 acts on [expression control] ADH6, BCL2L1, FOS, HDAC4, JUN.
BCL6 inhibits (-) and is acted on by [activation, inhibition] CEBPB, EGR2, PARP14, STAT6.
BCL6 is acted on by [activation, same complex] IRF4.
BCL6 is acted on by [expression control] CTCF, EP300, FOXA1, FOXA2, RAD21, STAT1, STAT3, STAT5B, USF1.
BCL6 is functionally linked, without direction, to [same complex, shared input] HDAC5.
BCL6 is functionally linked, without direction, to [same complex] BCOR.
BCL6 is functionally linked, without direction, to [same reaction] HMGA1.